Type: chemical
Organism: Homo sapiens

Targets:
[this chemical] down-regulates the activity of CSF1R by chemical inhibition. PMID 22037378
[this chemical] down-regulates the activity of FLT3 by chemical inhibition. PMID 22037378

Regulator: JNJ-28312141 free base
Identifier: CID:11676971